ipsdienol biosynthesis

Source: MetaCyc pathway diagram

Identifier: PWY-7410

Processes:
1. IPP + DMAPP <=> geranyl diphosphate + diphosphate
   catalysed by: geranyl diphosphate synthase; geranylpyrophosphate synthase [chloroplast]; GPPS (geranyl pyrophosphate synthase, small subunit, geranyl pyrophosphate synthase, large subunit) (inhibited by pamidronate, alendronate, herbicide 14A, zoledronate, risedronate, minodronate); IspA (needs or is activated by Mg2+) (inhibited by iodoacetamide); geranylgeranyl diphosphate synthase; farnesyl diphosphate synthase; stellata-2,6,19-triene synthase; geranyl diphosphate synthase (GPPS.SSU, GPPS.LSU); geranyl diphosphate synthase / myrcene synthase; ω,E,E-farnesyl diphosphate synthase / dimethylallyltranstransferase; E-farnesyl diphosphate synthase; IdsA (needs or is activated by Mn2+, Mg2+); Erg20; farnesyl pyrophosphate synthase
2. geranyl diphosphate => β-myrcene + diphosphate
   catalysed by: δ-selinene synthase; pinene synthase; 1,8-cineole synthase; 3-carene synthase; myrcene synthase; monoterpene synthase 2; R-linalool synthase; γ-humulene synthase; (4S)-limonene synthase; geranyl diphosphate synthase / myrcene synthase
3. a reduced [NADPH-hemoprotein reductase] + O2 + β-myrcene => (4S)-(+)-ipsdienol + an oxidized [NADPH-hemoprotein reductase] + H2O
   catalysed by: myrcene hydroxylase
4. a reduced [NADPH-hemoprotein reductase] + β-myrcene + O2 => an oxidized [NADPH-hemoprotein reductase] + (4R)-(-)-ipsdienol + H2O
   catalysed by: myrcene hydroxylase
